di- trans ,poly- cis -undecaprenyl phosphate biosynthesis (PWY-5785)

Organism: Pseudomonas aeruginosa PAO1
Source: PAMDB

Proteins:
Undecaprenyl pyrophosphate synthase (uppS, PA3652)

Metabolites:
isopentenyl+diphosphate; (2E,6E)-farnesyl+diphosphate; di-trans,octa-cis-undecaprenyl+diphosphate; diphosphate